RNF122 (Homo sapiens): relations recorded in Comparative Toxicogenomics Database
This database curates links between chemicals and genes. Its gene-to-gene pairs are inferred by rule, often only because both genes are linked to the same chemical, so the cited papers may not show a direct effect.

RNF122 has its expression controlled by TGFB1 [PMID 30165855].
RNF122 has its state changed by CXCL8 [PMID 25435355, 28238931]; HSPA1A [PMID 25435355, 31730894].
RNF122 is affected by 17beta-estradiol [PMID 30165855]; N-Nitrosopyrrolidine [PMID 32234424]; all-trans-retinoic acid [PMID 33167477]; benzo[a]pyrene [PMID 25435355, 27901495, 32234424]; dexamethasone [PMID 25047013]; doxorubicin [PMID 29803840]; menadione [PMID 20044591]; methylisothiazolinone [PMID 31629900]; niclosamide [PMID 36318118]; paracetamol [PMID 29067470, 33387578]; sodium arsenite [PMID 25879800]; sunitinib [PMID 31533062]; tunicamycin [PMID 29453283]; urethane [PMID 28818685].